Biosynthesis of colicin V in Escherichia coli

Organism: Escherichia coli (NCBI taxon 562)
Biosynthetic class: ribosomal, RiPP (RiPP type Microcin)
Locus: AJ223631.1, positions 8923-12606
Annotation: completeness unknown, quality questionable.

Compounds
- colicin V: bioactivity: antibacterial

Genes, in cluster order
- CAA11511.1 (266 aa, - strand): hypothetical protein. predicted role: biosynthetic, additional; domains Pyr_redox_2
- CAA11512.1 (293 aa, - strand): hypothetical protein. predicted role: biosynthetic, additional
- cvi (CAA11513.1; 78 aa, + strand): colicin V immunity protein
- cvaC (CAA11514.1; 103 aa, + strand): colicin V
- cvaB (CAA11515.1; 326 aa, - strand): colicin V exporter protein. predicted role: transport

References: PMID 7952189